Automatic matches of the figure's words to Homo sapiens gene names (unchecked): TNF, TH, NLRP1, NLRP7, IL33, ST2, TRAF2, TRAF3, NLRX1, RELB, CXCL12
Automatic matches of the figure's words to Mus musculus gene names (unchecked): Tnf, Th, Traf2, Traf3, Nlrx1, Relb, Cxcl12

Caption: Dysregulation of NF-κB Pathway Downstream of Impaired NLR Signaling May Potentiate CeD Pathogenesis. (A) CompBio AI algorithm predicted increased NF-κB/TNF signaling, NLR inflammasome signaling, and regulatory NLR signaling that is consistent with CeD pathology. (B) Schematic representative of IPA data output predicts that partial digestion of gluten is recognized as a DAMP by PRRs to signal NLRs in CeD. This results in downstream activation of canonical NF-κB and inflammasome formation, while inhibiting noncanonical NF-κB.
Paper: NLRX1 Deficiency Alters the Gut Microbiome and Is Further Exacerbated by Adherence to a Gluten-Free Diet. Holly A. Morrison, et al. Front Immunol. 2022;13:882521. PMC9097893, F2
Pathway figure: NLRX1 Deficiency Alters the Gut Microbiome and Is Further Exacerbated by Adherence to a Gluten-Free Diet
